Caption: Picrosides biosynthetic pathway in P. kurrooa (adapted from Kawoosa et al. and Dixon and Paiva [,]). Picrosides are iridoid glycosides derived from cyclization of geranyl pyrophosphate (GPP) to iridoid moiety. Glucose and cinnamate/vanillate convert iridoid into picroside I and picroside II. These steps involve series of hydroxylation and glycosylation reactions catalyzed by cytochrome P450 and glycosyltransferases. GPP can be derived from mevalonate (MVA) or 2-C-methyl-D-erythritol 4-phosphate (MEP) pathway. Enzymes of MVA pathway are as follows: AACT, acetyl-CoA acetyltransferase; HMGS, 3-hydroxy-3-methylglutaryl-CoA synthase; HMGR, 3-hydroxy-3-methylglutaryl-coenzyme A reductase; MVK, mevalonate kinase; PMK, phosphomevalonate kinase; PMD, diphosphomevalonate decarboxylase. Enzymes of MEP pathway are DXS, 1-deoxy-D-xylulose-5-phosphate synthase; DXR, 1-deoxy-D-xylulose-5-phosphate reductoisomerase; MCT, 2-C-methyl-D-erythritol 4-phosphate cytidylyltransferase; CMK, 4-diphosphocytidyl-2-C-methyl-D-erythritol kinase; MDS, 2-C-methyl-D-erythritol 2,4-cyclodiphosphate synthase; HDS, 4-hydroxy-3-methylbut-2-enyl diphosphate synthase; HDR, 4-hydroxy-3-methylbut-2-enyl diphosphate reductase. Isopentenyl pyrophosphate isomerase (IPPI) catalyzes the isomerisation of dimethylallyl pyrophosphate (DMAPP) to IPP whereas conversion of IPP to geranyl pyrophosphate (GPP) is catalyzed by geranyl pyrophosphate synthase (GPS). Enzyme of phenylpropanoid pathway involved in biosynthesis of cinnamate are PAL, phenylalanine ammonia-lyase; 4-CH, cinnamic acid 4-hydroxylase; 3-CH, p-coumarate 3-hydroxylase; COMT, caffeoyl-CoA 3-O methyltransferase. Solid arrows indicate known steps, whereas broken arrows represent unknown intermediates and enzymes. Numerals in parenthesis indicate fold change in gene expression at 15°C as compared to 25°C based on reads per exon kilobase per million (RPKM) values (detailed RPKM values are shown in Figure 8 and Additional file ).
Paper: De novo sequencing and characterization of Picrorhiza kurrooa transcriptome at two temperatures showed major transcriptome adjustments. Parul Gahlan, et al. BMC Genomics. 2012;13:126-126. PMC3378455, F7
Pathway figure: Picrosides biosynthetic pathway in P
